EC 5.4.99.42: tRNA pseudouridine31 synthase (BRENDA)
Reaction: tRNA uridine31 = tRNA pseudouridine31
Class: Isomerases > Intramolecular transferases > Transferring other groups
Synonyms: pseudouridylate synthase 6, Pus6p, tRNA:Psi31-synthase

Protein:
- PUS6 (P53294); Saccharomyces cerevisiae [Ansmant 2001]

Natural substrates and products:
- tRNA uridine31 -> tRNA pseudouridine31 (the enzyme is responsible for modification of cytoplasmic and mitochondrial tRNAs at position 31); Saccharomyces cerevisiae [Ansmant 2001]

Substrates and products:
- tRNA uridine31 -> tRNA pseudouridine31 (cytoplasmic and mitochondrial tRNA(Met), mitochondrial tRNA(Lys) and tRNA(Ser). Recombinant His6-tagged Ygr169 protein produced in Escherichia coli is capable of forming pseudouridine31 in vitro using tRNAs extracted from the DELTAYGR169c yeast cells as substrates. The enzyme does not catalyse the pseudouridylation of uridine31); Saccharomyces cerevisiae [Ansmant 2001]

Function:
- malfunction (the deletion mutant strain DELTAYGR169c shows no detectable growth phenotype. The only difference in pseudouridine formation in stable cellular RNAs is the absence of pseudouridine at position 31 in cytoplasmic and mitochondrial tRNAs. Complementation of the DELTAYGR169c strain by a plasmid bearing the wild-type YGR169c ORF restores pseudouridine31 formation in tRNA); Saccharomyces cerevisiae [Ansmant 2001]

Localisation:
- cytoplasm; Saccharomyces cerevisiae [Ansmant 2001]
- mitochondrion; Saccharomyces cerevisiae [Ansmant 2001]

Variants:
- D168A (mutation abolishes tRNA pseudouridine31 synthase activity); Saccharomyces cerevisiae [Ansmant 2001]

Cloning:
- recombinant His6-tagged Ygr169 protein produced in Escherichia coli is capable of forming pseudouridine31 in vitro using tRNAs extracted from the DELTAYGR169c yeast cells as substrates; Saccharomyces cerevisiae [Ansmant 2001]

Names used:
- pseudouridylate synthase 6; Saccharomyces cerevisiae [Ansmant 2001]
- Pus6p; Saccharomyces cerevisiae [Ansmant 2001]
- tRNA:Psi31-synthase; Saccharomyces cerevisiae [Ansmant 2001]

References:
[Ansmant 2001] Ansmant, I.; Motorin, Y.; Massenet, S.; Grosjean, H.; Branlant, C. Identification and characterization of the tRNA:Psi 31-synthase (Pus6p) of Saccharomyces cerevisiae (2001), J. Biol. Chem., 276, 34934-34940.